Relations of Homo sapiens USP49 in Comparative Toxicogenomics Database, through Pathway Commons
This database curates links between chemicals and genes. Its gene-to-gene pairs are inferred by rule, often only because both genes are linked to the same chemical, so the cited papers may not show a direct effect.

USP49 has its expression controlled by NOG [PMID 27188386]; PPARA [PMID 19710929].
USP49 is affected by Copper [PMID 20971185]; Lactic Acid [PMID 30851411]; N(alpha)-methyl-L-tryptophan [PMID 31054353]; all-trans-retinoic acid [PMID 21934132]; aristolochic acid A [PMID 33212167]; cadmium atom [PMID 35301059]; dorsomorphin [PMID 27188386]; entinostat [PMID 26272509]; ethyl methanesulfonate [PMID 23649840]; formaldehyde [PMID 23649840]; hydralazine [PMID 17183730]; hydrogen peroxide [PMID 21179406]; methyl methanesulfonate [PMID 23649840]; methylmercury chloride [PMID 28001369]; panobinostat [PMID 26272509, 27188386]; pentanal [PMID 26079696]; phenylmercury acetate [PMID 26272509, 27188386]; pirinixic acid [PMID 19710929]; silicon dioxide [PMID 23806026]; sunitinib [PMID 31533062]; temozolomide [PMID 31758290]; thimerosal [PMID 27188386]; torcetrapib [PMID 23228038]; trichostatin A [PMID 24935251, 26272509, 27188386, 28542535]; valproic acid [PMID 17183730, 23179753, 24383497, 24935251, 26272509, 27188386 and 1 more].
USP49 is affected by vorinostat [PMID 26272509, 27188386].